fpbN to fpbQ operon
Bacillus subtilis 168, SubtiWiki

Genes in order:
1. fpbN (BSU_03800): petrobactin  ABC transporter (permease)
2. fpbO (BSU_03810): petrobactin ABC transporter (permease)
3. fpbP (BSU_03820): petrobactin ABC transporter (ATP-binding protein)
4. fpbQ (BSU_03830): petrobactin ABC transporter  (binding protein)

Repressed by: fur
